# Flna (filamin, alpha)

Organism: Mus musculus
Source: PhosphoSitePlus regulatory sites

Modified sites with a known effect (1):
- S2152 phosphorylation: TRRRRAPsVANIGSH | domain Filamin | function: activity, induced | process: cell motility, induced; cell differentiation, induced; cytoskeletal reorganization | PMID 22698694; 34150753

Protein type: Actin-binding; Motility/polarity/chemotaxis; Nuclear receptor co-regulator
UniProt: Q8BTM8
